Curated chemical-gene interactions, Comparative Toxicogenomics Database
Organism: Mus musculus

Effects on cell and tissue processes:
- the compound results in decreased positive regulation of cell population proliferation, in Melanocytes, Cell Line, Tumor (PMID 2884032)
- the compound results in increased positive regulation of epithelial cell differentiation, in Embryo, Mammalian, Testis, Epithelial Cells, Cell Line, Tumor (PMID 2884032)

Compound: Ch 80 (MeSH C098137)
